Disease: Waardenburg syndrome
KEGG disease H00759
Category: Inherited metabolic disorder

Waardenburg syndrome (WS) is a rare autosomal dominant inherited disorder characterized by sensorineural hearing loss and pigment disturbances of the hair, skin, and iris. Four subtypes of WS have been classified based on the presence or absence of additional symptoms. WS 1 and WS 2 are distinguished by the presence or absence of dystopia canthorum, respectively. WS 3 is similar to WS 1 with additional musculoskeletal abnormalities. WS 4 is characterized by the presence of an aganglionic megacolon. WS is associated with six genes of melanocytic differentiation: PAX3, MITF, SNAI2, SOX10, EDNRB, and EDN3.

Genes
  (WS1/3) PAX3 (paired box 3)
  (WS2A) MITF (melanocyte inducing transcription factor)
  (WS2E/4C) SOX10 (SRY-box transcription factor 10)
  (WS2F) KITLG (KIT ligand)
  (WS4A) EDNRB (endothelin receptor type B)
  (WS4B) EDN3 (endothelin 3)

Pathways
  Melanogenesis (hsa04916)
  Adherens junction (hsa04520)
  Calcium signaling pathway (hsa04020)
  Neuroactive ligand-receptor interaction (hsa04080)

Networks
  Hormone/cytokine signaling (nt06325)

Classification
  Human diseases in ICD-11 classification > 14 Diseases of the skin > Genetic and developmental disorders affecting the skin > EC23  Genetic disorders of skin pigmentation
  Pathway-based classification of diseases > Endocrine system > nt06325  Hormone/cytokine signaling

Cross-references
  ICD-11: EC23.2Y
  MeSH: D014849
  OMIM: 193500 193510 611584 619947 148820 277580 613265 613266 609136

References
  Pingault V et al. Review and update of mutations causing Waardenburg syndrome. Hum Mutat 31:391-406 (2010) doi:10.1002/humu.21211
  Nissan X et al. Functional melanocytes derived from human pluripotent stem cells engraft into pluristratified epidermis. Proc Natl Acad Sci U S A 108:14861-6 (2011) doi:10.1073/pnas.1019070108
  Hoth CF et al. Mutations in the paired domain of the human PAX3 gene cause Klein-Waardenburg syndrome (WS-III) as well as Waardenburg syndrome type I (WS-I). Am J Hum Genet 52:455-62 (1993) PMID:8447316 [WS1 WS3]
  Tassabehji M et al. Waardenburg syndrome type 2 caused by mutations in the human microphthalmia (MITF) gene. Nat Genet 8:251-5 (1994) PMID:7874167 [WS2A]
  Bondurand N et al. A molecular analysis of the yemenite deaf-blind hypopigmentation syndrome: SOX10 dysfunction causes different neurocristopathies. Hum Mol Genet 8:1785-9 (1999) PMID:10441344 [WS2E]
  Ogawa Y et al. Pigmented macules in Waardenburg syndrome type 2 due to KITLG mutation. Pigment Cell Melanoma Res 30:501-504 (2017) PMID:28504826 [WS2F]
  Puffenberger EG et al. A missense mutation of the endothelin-B receptor gene in multigenic Hirschsprung's disease. Cell 79:1257-66 (1994) PMID:8001158 [WS4A]
  Edery P et al. Mutation of the endothelin-3 gene in the Waardenburg-Hirschsprung disease (Shah-Waardenburg syndrome). Nat Genet 12:442-4 (1996) PMID:8630502 [WS4B]
  Pingault V et al. SOX10 mutations in patients with Waardenburg-Hirschsprung disease. Nat Genet 18:171-3 (1998) PMID:9462749 [WS4C]
